DCAF1 (Homo sapiens): relations recorded in PhosphoSitePlus

DCAF1 controls phosphorylation of H2AC11 [PMID 18669648, 20068231, 20929775, 21712546, 22071147, 22099307 and 12 more]; H2AC13 [PMID 18669648, 20068231, 20929775, 21712546, 22071147, 22099307 and 12 more]; H2AC14 [PMID 18669648, 20068231, 21712546, 22617229, 23186163, 37760992]; H2AC15 [PMID 18669648, 20068231, 20929775, 21712546, 22071147, 22099307 and 12 more]; H2AC16 [PMID 18669648, 20068231, 20929775, 21712546, 22071147, 22099307 and 12 more]; H2AC17 [PMID 18669648, 20068231, 20929775, 21712546, 22071147, 22099307 and 12 more]; TP53 [PMID 37041410].